Methylation: reactions of human microbiome metabolites (part 2 of 2)

Source: MiMeDB, the Microbial Metabolites Database

Reactions (main precursor => main product)
S-Adenosylmethionine => S-Adenosylhomocysteine; enzyme: Phosphatidyl-N-methylethanolamine N-methyltransferase; found in 4 microbes, among them Aspergillus nidulans, Schizosaccharomyces pombe, Saccharomyces cerevisiae, Neurospora crassa; source RHEA
S-Adenosylmethionine => S-Adenosylhomocysteine; enzyme: Cobalt-factor III methyltransferase; found in 1 microbe, among them Bacillus megaterium; source RHEA
S-Adenosylmethionine => S-Adenosylhomocysteine; enzyme: tRNA(Phe) 7-((3-amino-3-carboxypropyl)-4-demethylwyosine(37)-N(4))-methyltransferase; found in 15 microbes, among them Thermococcus sibiricus, Archaeoglobus fulgidus, Pyrococcus horikoshii, Methanocaldococcus jannaschii, Thermococcus kodakarensis, Pyrococcus furiosus, Sulfolobus solfataricus, Pyrococcus abyssi, Aeropyrum pernix, Saccharomyces cerevisiae, Schizosaccharomyces pombe; source RHEA
S-Adenosylmethionine => S-Adenosylhomocysteine; enzyme: tRNA (guanine(37)-N1)-methyltransferase Trm5b; found in 664 microbes, among them Methanocaldococcus jannaschii, Nanoarchaeum equitans, Pyrococcus abyssi, Listeria welshimeri, Arthrobacter sp. FB24, Burkholderia cenocepacia, Aeromonas hydrophila, Shewanella sp. ANA-3, Magnetococcus marinus, Acidothermus cellulolyticus, Gramella forsetii, Clostridium novyi, Francisella tularensis, Bacillus thuringiensis, Campylobacter fetus, Bifidobacterium adolescentis, Yersinia enterocolitica, Mycobacterium bovis, Neisseria meningitidis, Borrelia turicatae, Arthrobacter aurescens, Shewanella sp. W3-18-1, Shewanella amazonensis, Psychromonas ingrahamii, Acidovorax citrulli, bacilliformis, Burkholderia mallei, Campylobacter jejuni, Halorhodospira halophila, Streptococcus pyogenes, Methylibium petroleiphilum, Streptococcus salivarius, Shewanella baltica, Acinetobacter baumannii, Actinobacillus pleuropneumoniae, Burkholderia pseudomallei, Shewanella loihica, Saccharopolyspora erythraea, Herminiimonas arsenicoxydans, Desulfotomaculum reducens, Burkholderia vietnamiensis, Aeromonas salmonicida, Polynucleobacter necessarius, Yersinia pestis, Stutzerimonas stutzeri, Streptococcus suis, Enterobacter sp. 638, Salinispora tropica, Caldicellulosiruptor saccharolyticus, Shewanella putrefaciens, Clavibacter michiganensis, Pelotomaculum thermopropionicum, Vibrio cholerae, Flavobacterium johnsoniae, Dehalococcoides sp. BAV1, Geobacter uraniireducens, Synechococcus sp. WH 7803, Synechococcus sp. RCC307, Clostridium botulinum, Thermotoga petrophila, Staphylococcus aureus, Mycoplasma agalactiae, Clostridium kluyveri, Mycobacterium tuberculosis, Haemophilus influenzae, Sphingomonas wittichii, Limosilactobacillus reuteri, Brucella ovis, Pseudomonas putida, Psychrobacter sp. PRwf-1, Flavobacterium psychrophilum, Bacteroides vulgatus, Thermosipho melanesiensis, beijerinckii, Nitratiruptor sp. SB155-2, Sulfurovum sp. NBC37-1, Janthinobacterium sp. Marseille, Klebsiella pneumoniae, Alkaliphilus metalliredigens, Pseudomonas aeruginosa, Actinobacillus succinogenes, Marinomonas sp. MWYL1, Kineococcus radiotolerans, pseudotuberculosis, Campylobacter curvus, Anaeromyxobacter sp. Fw109-5, Fervidobacterium nodosum, Campylobacter hominis, Cronobacter sakazakii, Vibrio campbellii, amyloliquefaciens, Escherichia coli, Streptococcus gordonii, Bacillus pumilus, Shewanella sediminis, Prochlorococcus marinus, Serratia proteamaculans, Rickettsia akari, Rickettsia rickettsii, Shewanella pealeana, Frankia sp. EAN1pec, Salinispora arenicola, Alkaliphilus oremlandii, Lactobacillus helveticus, Burkholderia multivorans, Herpetosiphon aurantiacus, Sorangium cellulosum, Gluconacetobacter diazotrophicus, Bartonella tribocorum, burnetii, Lachnoclostridium phytofermentans, Brucella canis, Acholeplasma laidlawii, Bacillus weihenstephanensis, Chloroflexus aurantiacus, Renibacterium salmoninarum, Chlamydia trachomatis, Acaryochloris marina, Brucella suis, Microcystis aeruginosa, Xanthomonas campestris, Finegoldia magna, Heliobacterium modesticaldum, Shewanella halifaxensis, Francisella philomiragia, Haemophilus somnus, Ureaplasma parvum, Candidatus Endomicrobium trichonymphae, Candidatus Desulforudis audaxviator, Streptococcus pneumoniae, Shewanella woodyi, Thermotoga sp. RQ2, Leuconostoc citreum, Candidatus Phytoplasma australiense, Cyanothece sp. ATCC 51142; source RHEA
S-Adenosylmethionine => S-Adenosylhomocysteine; enzyme: Small RNA 2'-O-methyltransferase; found in 1 microbe, among them Schizosaccharomyces pombe; source RHEA
S-Adenosylmethionine => S-Adenosylhomocysteine; enzyme: tRNA (adenine(57)-N(1)/adenine(58)-N(1))-methyltransferase TrmI; found in 2 microbes, among them Methanocaldococcus jannaschii, Pyrococcus abyssi; source RHEA
S-Adenosylmethionine => S-Adenosylhomocysteine; enzyme: Putative tRNA (cytidine(32)/guanosine(34)-2'-O)-methyltransferase; found in 2 microbes, among them Schizosaccharomyces pombe, Saccharomyces cerevisiae; source RHEA
S-Adenosylmethionine => S-Adenosylhomocysteine; enzyme: 23S rRNA (uracil(747)-C(5))-methyltransferase; found in 100 microbes, among them Pyrococcus horikoshii, Pyrococcus furiosus, Pyrococcus abyssi, Shewanella sp. ANA-3, Escherichia coli, Yersinia enterocolitica, Shewanella sp. W3-18-1, Shewanella amazonensis, Shewanella baltica, Actinobacillus pleuropneumoniae, Shewanella loihica, Yersinia pestis, Enterobacter sp. 638, Shewanella putrefaciens, Vibrio cholerae, Haemophilus influenzae, Actinobacillus succinogenes, pseudotuberculosis, Cronobacter sakazakii, Citrobacter koseri, Serratia proteamaculans, Shewanella pealeana, Salmonella enterica, Shewanella halifaxensis, Shigella boydii, Proteus mirabilis, Escherichia fergusonii, Haemophilus parasuis, Edwardsiella ictaluri, Pectobacterium carotovorum, Halothiobacillus neapolitanus, bovienii, Xenorhabdus nematophila, Bacillus subtilis, Shewanella frigidimarina, Shewanella sp. MR-4, Shewanella sp. MR-7, Shigella flexneri, Shigella dysenteriae, Shigella sonnei, succiniciproducens, Pectobacterium atrosepticum, Vibrio vulnificus, Photorhabdus luminescens, Haemophilus ducreyi, Shewanella oneidensis, Pasteurella multocida; source RHEA
di-mu-Sulfido-diiron(1+) => 5'-Deoxyadenosine; enzyme: Ribosomal RNA large subunit methyltransferase Cfr; found in 11 microbes, among them Staphylococcus warneri, Staphylococcus aureus, Clostridium botulinum, amyloliquefaciens, Lachnoclostridium phytofermentans, Bacillus clausii, Mammaliicoccus sciuri; source RHEA
S-Adenosylmethionine => S-Adenosylhomocysteine; enzyme: Demethylmenaquinone methyltransferase; found in 387 microbes, among them Listeria welshimeri, Burkholderia cenocepacia, Shewanella sp. ANA-3, Mycobacterium ulcerans, Francisella tularensis, Mycobacterium smegmatis, Escherichia coli, Paracoccus denitrificans, Yersinia enterocolitica, Mycobacterium bovis, Neisseria meningitidis, Arthrobacter aurescens, Shewanella sp. W3-18-1, Shewanella amazonensis, Nocardioides sp. JS614, Psychromonas ingrahamii, Mycobacterium vanbaalenii, Mycobacterium sp. KMS, bacilliformis, Burkholderia mallei, Campylobacter jejuni, Shewanella baltica, Burkholderia pseudomallei, Rhodobacter sphaeroides, Mycobacterium sp. JLS, Shewanella loihica, Burkholderia vietnamiensis, Corynebacterium glutamicum, Mycobacterium gilvum, Yersinia pestis, Stutzerimonas stutzeri, Enterobacter sp. 638, mendocina, Shewanella putrefaciens, Bradyrhizobium sp. ORS278, Bradyrhizobium sp. BTAi1, Vibrio cholerae, Acidiphilium cryptum, Geobacter uraniireducens, Legionella pneumophila, Staphylococcus aureus, Mycobacterium tuberculosis, Roseiflexus sp. RS-1, Pseudomonas putida, Bacteroides vulgatus, Klebsiella pneumoniae, Sinorhizobium medicae, Pseudomonas aeruginosa, Marinomonas sp. MWYL1, Ochrobactrum anthropi, pseudotuberculosis, Bacillus cytotoxicus, Cronobacter sakazakii, Vibrio campbellii, Roseiflexus castenholzii, amyloliquefaciens, Citrobacter koseri, Rickettsia canadensis, Rickettsia massiliae, Bacillus pumilus, Shewanella sediminis, Serratia proteamaculans, Rickettsia akari, Rickettsia rickettsii, Rickettsia bellii, Shewanella pealeana, Frankia sp. EAN1pec, Dinoroseobacter shibae, Burkholderia multivorans, Bartonella tribocorum, burnetii, Brucella canis, Salmonella enterica, Bacillus weihenstephanensis, Renibacterium salmoninarum, Brucella suis, Chlamydia trachomatis, Clavibacter michiganensis, Caulobacter sp. K31, Shewanella halifaxensis, Francisella philomiragia, Xylella fastidiosa, Lysinibacillus sphaericus, Shewanella woodyi, Mycobacterium abscessus, Corynebacterium urealyticum, Streptomyces griseus, Burkholderia ambifaria, Cupriavidus taiwanensis, Stenotrophomonas maltophilia, Mycobacterium marinum, Burkholderia phymatum, Porphyromonas gingivalis, Brucella abortus, Burkholderia phytofirmans, Shigella boydii, Ralstonia pickettii, tasmaniensis, Cellvibrio japonicus, Rhizobium etli, Rhodopseudomonas palustris, Chlorobaculum parvum, Proteus mirabilis, Phenylobacterium zucineum, Neisseria gonorrhoeae, Geobacter bemidjiensis, Rhizobium leguminosarum, Coxiella burnetii, Anoxybacillus flavithermus, Bacillus cereus, Escherichia fergusonii, Shewanella piezotolerans, Listeria monocytogenes, Caulobacter crescentus, Methylobacterium nodulans, Staphylococcus carnosus; source RHEA
S-Adenosylmethionine => S-Adenosylhomocysteine; enzyme: tRNA (guanine-N(7)-)-methyltransferase; found in 526 microbes, among them Listeria welshimeri, Arthrobacter sp. FB24, Burkholderia cenocepacia, Aeromonas hydrophila, Shewanella sp. ANA-3, Magnetococcus marinus, Gramella forsetii, Mycobacterium ulcerans, Clostridium novyi, Francisella tularensis, Mycobacterium avium, Bacillus thuringiensis, Campylobacter fetus, Bifidobacterium adolescentis, Escherichia coli, Candidatus Ruthia magnifica, Paracoccus denitrificans, Chlorobium phaeobacteroides, Yersinia enterocolitica, Azoarcus sp. BH72, Mycobacterium bovis, Neisseria meningitidis, Arthrobacter aurescens, Shewanella sp. W3-18-1, Shewanella amazonensis, Nocardioides sp. JS614, Psychromonas ingrahamii, Mycobacterium vanbaalenii, Acidovorax citrulli, Marinobacter nauticus, Mycobacterium sp. KMS, bacilliformis, Polaromonas naphthalenivorans, Campylobacter jejuni, Acidovorax sp. JS42, Verminephrobacter eiseniae, Halorhodospira halophila, Prochlorococcus marinus, Streptococcus pyogenes, Lactococcus lactis, Methylibium petroleiphilum, Streptococcus salivarius, Shewanella baltica, Clostridium thermocellum, Actinobacillus pleuropneumoniae, thermodenitrificans, Burkholderia vietnamiensis, Corynebacterium glutamicum, Mycobacterium gilvum, Yersinia pestis, Stutzerimonas stutzeri, Streptococcus suis, mendocina, Shewanella putrefaciens, Vibrio cholerae, Synechococcus sp. WH 7803, Clostridium botulinum, Legionella pneumophila, Staphylococcus aureus, Mycoplasma agalactiae, Clostridium kluyveri, Mycobacterium tuberculosis, Haemophilus influenzae, Limosilactobacillus reuteri, Pseudomonas putida, beijerinckii, Klebsiella pneumoniae, Alkaliphilus metalliredigens, Sinorhizobium medicae, Pseudomonas aeruginosa, Actinobacillus succinogenes, Ochrobactrum anthropi, pseudotuberculosis, Bacillus cytotoxicus, Cronobacter sakazakii, Vibrio campbellii, amyloliquefaciens, Streptococcus gordonii, Shewanella sediminis, Serratia proteamaculans, Shewanella pealeana, Azorhizobium caulinodans, Alkaliphilus oremlandii, Lactobacillus helveticus, Lachnoclostridium phytofermentans, Salmonella enterica, Bacillus weihenstephanensis, Chloroflexus aurantiacus, Microcystis aeruginosa, Caulobacter sp. K31, Shewanella halifaxensis, Francisella philomiragia, Xylella fastidiosa, Haemophilus somnus, Ureaplasma parvum, Lysinibacillus sphaericus, Streptococcus pneumoniae, Shewanella woodyi, Leuconostoc citreum, Corynebacterium urealyticum, Exiguobacterium sibiricum, Stenotrophomonas maltophilia, Limosilactobacillus fermentum, Treponema pallidum, Ralstonia pickettii, Chloroherpeton thalassium, Lactobacillus casei, Neisseria gonorrhoeae, Streptococcus equi, Vibrio fischeri, Coprothermobacter proteolyticus, Ureaplasma urealyticum, Aliivibrio salmonicida, Bifidobacterium longum, Bacillus cereus, Acidithiobacillus ferrooxidans, Shewanella piezotolerans, Buchnera aphidicola, Listeria monocytogenes, Desulfitobacterium hafniense, Chloroflexus aggregans, Caulobacter crescentus, Clostridium cellulolyticum, Mycobacterium leprae, Staphylococcus carnosus, Streptococcus uberis, Macrococcus caseolyticus, Chloroflexus sp. Y-400-fl, Brevibacillus brevis; source RHEA
S-Adenosylmethionine => S-Adenosylhomocysteine; enzyme: tRNA (uracil(54)-C(5))-methyltransferase; found in 189 microbes, among them Pyrococcus horikoshii, Pyrococcus furiosus, Pyrococcus abyssi, Aeromonas hydrophila, Shewanella sp. ANA-3, Campylobacter fetus, Escherichia coli, Yersinia enterocolitica, Azoarcus sp. BH72, Neisseria meningitidis, Shewanella sp. W3-18-1, Shewanella amazonensis, Psychromonas ingrahamii, Campylobacter jejuni, Shewanella baltica, Acinetobacter baumannii, Actinobacillus pleuropneumoniae, Shewanella loihica, Aeromonas salmonicida, Yersinia pestis, Stutzerimonas stutzeri, Enterobacter sp. 638, mendocina, Shewanella putrefaciens, Dichelobacter nodosus, Vibrio cholerae, Haemophilus influenzae, Pseudomonas putida, Nitratiruptor sp. SB155-2, Sulfurovum sp. NBC37-1, Klebsiella pneumoniae, Pseudomonas aeruginosa, Actinobacillus succinogenes, Marinomonas sp. MWYL1, pseudotuberculosis, Campylobacter curvus, Campylobacter hominis, Cronobacter sakazakii, Vibrio campbellii, Campylobacter concisus, Citrobacter koseri, Arcobacter butzleri, Shewanella sediminis, Serratia proteamaculans, Shewanella pealeana, Salmonella enterica, Shewanella halifaxensis, Haemophilus somnus, Shewanella woodyi, Shigella boydii, tasmaniensis, Cellvibrio japonicus, Proteus mirabilis, Neisseria gonorrhoeae, Alteromonas mediterranea, Vibrio fischeri, Aliivibrio salmonicida, Escherichia fergusonii, Vibrio splendidus, Shewanella piezotolerans, Haemophilus parasuis, Campylobacter lari, Nautilia profundicola, Azotobacter vinelandii, Pseudomonas fluorescens, Tolumonas auensis, Edwardsiella ictaluri, Teredinibacter turnerae, Aggregatibacter aphrophilus, Dickeya dadantii, Dickeya zeae, Pectobacterium carotovorum, Shewanella frigidimarina, Shewanella sp. MR-4, Shewanella sp. MR-7, Shigella flexneri, Shewanella denitrificans, Pseudoalteromonas atlantica, Pseudomonas entomophila, Chromohalobacter salexigens, Saccharophagus degradans, Sodalis glossinidius, Sulfurimonas denitrificans, Thiomicrospira crunogena, Shigella dysenteriae, Pseudoalteromonas haloplanktis, Shigella sonnei, Dechloromonas aromatica, psychrerythraea, Pseudomonas syringae, Aromatoleum aromaticum, Idiomarina loihiensis, succiniciproducens, Pectobacterium atrosepticum, Acinetobacter sp. ADP1, Photobacterium profundum; source RHEA
S-Adenosylmethionine => S-Adenosylhomocysteine; enzyme: Ribosomal RNA large subunit methyltransferase E; found in 407 microbes, among them Methanosaeta thermophila, Cenarchaeum symbiosum, labreanum, marisnigri, Methanococcus maripaludis, Methanobrevibacter smithii, Methanococcus vannielii, Methanococcus aeolicus, Methanoregula boonei, Nitrosopumilus maritimus, Halobacterium salinarum, Methanosphaerula palustris, Halorubrum lacusprofundi, Methanothermobacter thermautotrophicus, Archaeoglobus fulgidus, Methanocella arvoryzae, Methanococcoides burtonii, Haloquadratum walsbyi, Methanospirillum hungatei, Methanosphaera stadtmanae, Natronomonas pharaonis, Methanosarcina barkeri, Methanocaldococcus jannaschii, Haloarcula marismortui, Picrophilus torridus, Methanosarcina mazei, Methanosarcina acetivorans, Thermoplasma volcanium, Thermoplasma acidophilum, Burkholderia cenocepacia, Aeromonas hydrophila, Shewanella sp. ANA-3, Magnetococcus marinus, Syntrophobacter fumaroxidans, Francisella tularensis, Escherichia coli, Candidatus Ruthia magnifica, Paracoccus denitrificans, Yersinia enterocolitica, Azoarcus sp. BH72, Neisseria meningitidis, Shewanella sp. W3-18-1, Shewanella amazonensis, Psychromonas ingrahamii, Acidovorax citrulli, Marinobacter nauticus, bacilliformis, Burkholderia mallei, Desulfovibrio vulgaris, Polaromonas naphthalenivorans, Acidovorax sp. JS42, Verminephrobacter eiseniae, Halorhodospira halophila, Methylibium petroleiphilum, Shewanella baltica, Acinetobacter baumannii, Actinobacillus pleuropneumoniae, Burkholderia pseudomallei, Rhodobacter sphaeroides, Shewanella loihica, Herminiimonas arsenicoxydans, Burkholderia vietnamiensis, Aeromonas salmonicida, Polynucleobacter necessarius, Yersinia pestis, Stutzerimonas stutzeri, Enterobacter sp. 638, mendocina, Shewanella putrefaciens, Bradyrhizobium sp. ORS278, Candidatus Vesicomyosocius okutanii, Bradyrhizobium sp. BTAi1, Dichelobacter nodosus, Vibrio cholerae, Acidiphilium cryptum, Legionella pneumophila, Sphingomonas wittichii, Brucella ovis, Pseudomonas putida, Psychrobacter sp. PRwf-1, Janthinobacterium sp. Marseille, Klebsiella pneumoniae, Sinorhizobium medicae, Pseudomonas aeruginosa, Actinobacillus succinogenes, Ochrobactrum anthropi, pseudotuberculosis, Anaeromyxobacter sp. Fw109-5, Parvibaculum lavamentivorans, Xanthobacter autotrophicus, Cronobacter sakazakii, Vibrio campbellii, Citrobacter koseri, Rickettsia canadensis, Shewanella sediminis, Serratia proteamaculans, Rickettsia akari, Rickettsia rickettsii, Rickettsia bellii, Shewanella pealeana, Azorhizobium caulinodans, Desulfococcus oleovorans, Burkholderia multivorans, Delftia acidovorans, Sorangium cellulosum, Bordetella petrii, Bartonella tribocorum, burnetii, Brucella canis, Salmonella enterica, Brucella suis, Xanthomonas campestris, Caulobacter sp. K31, Shewanella halifaxensis, Francisella philomiragia, Xylella fastidiosa, Shewanella woodyi, Leptothrix cholodnii, Burkholderia ambifaria, Stenotrophomonas maltophilia, Burkholderia phymatum, Treponema pallidum, Brucella abortus, Xanthomonas oryzae, Burkholderia phytofirmans, Shigella boydii, Ralstonia pickettii, tasmaniensis, Cellvibrio japonicus, Rhizobium etli, Rhodopseudomonas palustris, Cupriavidus taiwanensis, Proteus mirabilis, Neisseria gonorrhoeae, Acidithiobacillus ferrooxidans; source RHEA
S-Adenosylmethionine => S-Adenosylhomocysteine; enzyme: 27S pre-rRNA (guanosine(2922)-2'-O)-methyltransferase; found in 1 microbe, among them Saccharomyces cerevisiae; source RHEA
S-Adenosylmethionine => S-Adenosylhomocysteine; enzyme: rRNA methyltransferase 2, mitochondrial; found in 1 microbe, among them Saccharomyces cerevisiae; source RHEA
S-Adenosylmethionine => S-Adenosylhomocysteine; enzyme: Ribosomal RNA small subunit methyltransferase G; found in 368 microbes, among them Burkholderia cenocepacia, Aeromonas hydrophila, Shewanella sp. ANA-3, Magnetococcus marinus, Syntrophobacter fumaroxidans, Francisella tularensis, Campylobacter fetus, Escherichia coli, Pelobacter carbinolicus, Candidatus Ruthia magnifica, Paracoccus denitrificans, Yersinia enterocolitica, Azoarcus sp. BH72, Neisseria meningitidis, Shewanella sp. W3-18-1, Shewanella amazonensis, Psychromonas ingrahamii, Acidovorax citrulli, Marinobacter nauticus, bacilliformis, Burkholderia mallei, Desulfovibrio vulgaris, Polaromonas naphthalenivorans, Campylobacter jejuni, Acidovorax sp. JS42, Verminephrobacter eiseniae, Halorhodospira halophila, Methylibium petroleiphilum, Shewanella baltica, Acinetobacter baumannii, Actinobacillus pleuropneumoniae, Burkholderia pseudomallei, Rhodobacter sphaeroides, Shewanella loihica, Herminiimonas arsenicoxydans, Burkholderia vietnamiensis, Aeromonas salmonicida, Polynucleobacter necessarius, Yersinia pestis, Stutzerimonas stutzeri, Enterobacter sp. 638, mendocina, Shewanella putrefaciens, Bradyrhizobium sp. ORS278, Orientia tsutsugamushi, Bradyrhizobium sp. BTAi1, Dichelobacter nodosus, Vibrio cholerae, Acidiphilium cryptum, Geobacter uraniireducens, Legionella pneumophila, Haemophilus influenzae, Sphingomonas wittichii, Brucella ovis, Pseudomonas putida, Psychrobacter sp. PRwf-1, Nitratiruptor sp. SB155-2, Sulfurovum sp. NBC37-1, Janthinobacterium sp. Marseille, Klebsiella pneumoniae, Sinorhizobium medicae, Pseudomonas aeruginosa, Actinobacillus succinogenes, Marinomonas sp. MWYL1, Ochrobactrum anthropi, pseudotuberculosis, Campylobacter curvus, Anaeromyxobacter sp. Fw109-5, Parvibaculum lavamentivorans, Campylobacter hominis, Cronobacter sakazakii, Vibrio campbellii, Campylobacter concisus, Citrobacter koseri, Arcobacter butzleri, Rickettsia massiliae, Shewanella sediminis, Serratia proteamaculans, Rickettsia akari, Rickettsia rickettsii, Rickettsia bellii, Shewanella pealeana, Azorhizobium caulinodans, Dinoroseobacter shibae, Burkholderia multivorans, Sorangium cellulosum, Gluconacetobacter diazotrophicus, Bordetella petrii, Bartonella tribocorum, burnetii, Brucella canis, Salmonella enterica, Methylobacterium extorquens, Brucella suis, Xanthomonas campestris, Caulobacter sp. K31, Shewanella halifaxensis, Francisella philomiragia, Methylobacterium sp. 4-46, Haemophilus somnus, Shewanella woodyi, Methylobacterium radiotolerans, Leptothrix cholodnii, Burkholderia ambifaria, Methylobacterium populi, Stenotrophomonas maltophilia, Xylella fastidiosa, Brucella abortus, Xanthomonas oryzae, Shigella boydii, tasmaniensis, Cellvibrio japonicus, Rhizobium etli, Rhodopseudomonas palustris, Neisseria gonorrhoeae, Alteromonas mediterranea, Anaeromyxobacter sp. K, Rhizobium leguminosarum, Rhodospirillum centenum, Coxiella burnetii, Methylobacterium chloromethanicum, Escherichia fergusonii; source RHEA
S-Adenosylmethionine => S-Adenosylhomocysteine; enzyme: Ribosomal RNA small subunit methyltransferase C; found in 140 microbes, among them Aeromonas hydrophila, Shewanella sp. ANA-3, Escherichia coli, Yersinia enterocolitica, Shewanella sp. W3-18-1, Shewanella amazonensis, Psychromonas ingrahamii, Marinobacter nauticus, Shewanella baltica, Acinetobacter baumannii, Actinobacillus pleuropneumoniae, Shewanella loihica, Aeromonas salmonicida, Yersinia pestis, Stutzerimonas stutzeri, Enterobacter sp. 638, mendocina, Shewanella putrefaciens, Vibrio cholerae, Haemophilus influenzae, Pseudomonas putida, Klebsiella pneumoniae, Pseudomonas aeruginosa, Actinobacillus succinogenes, Marinomonas sp. MWYL1, pseudotuberculosis, Cronobacter sakazakii, Vibrio campbellii, Citrobacter koseri, Shewanella sediminis, Serratia proteamaculans, Shewanella pealeana, Salmonella enterica, Shewanella halifaxensis, Shewanella woodyi, Shigella boydii, tasmaniensis, Proteus mirabilis, Alteromonas mediterranea, Vibrio fischeri, Aliivibrio salmonicida, Escherichia fergusonii, Shewanella piezotolerans, Candidatus Hamiltonella defensa, Buchnera aphidicola, Shewanella frigidimarina, Shewanella sp. MR-4, Shewanella sp. MR-7, Shigella flexneri, Alcanivorax borkumensis, Shewanella denitrificans, Pseudoalteromonas atlantica, Pseudomonas entomophila, Chromohalobacter salexigens, Sodalis glossinidius, Hahella chejuensis, Shigella dysenteriae, Pseudoalteromonas haloplanktis, Pseudomonas fluorescens, Shigella sonnei, psychrerythraea, Pseudomonas syringae, Idiomarina loihiensis, succiniciproducens, Pectobacterium atrosepticum, Acinetobacter sp. ADP1, Photobacterium profundum, Vibrio vulnificus, Photorhabdus luminescens, Haemophilus ducreyi, Vibrio parahaemolyticus, Shewanella oneidensis, Pasteurella multocida; source RHEA